Ortholog: gamma-glutamylcyclotransferase, plant
KEGG ortholog K22596
Symbol: GGCT
EC: 4.3.2.9

[Reactions catalysed]
- gamma-L-Glutamyl-L-cysteine <=> 5-Oxoproline + L-Cysteine (R02743)
- (5-L-Glutamyl)-L-amino acid <=> 5-Oxoproline + L-Amino acid (R03749)

[Pathways]
- Glutathione metabolism (map00480)
- Metabolic pathways (map01100)

[Functional classification]
- Enzymes > 4. Lyases > 4.3  Carbon-nitrogen lyases > 4.3.2  Amidine-lyases > 4.3.2.9  gamma-glutamylcyclotransferase

[Genes in model organisms]
- Arabidopsis thaliana (thale cress): AT1G44790, AT4G31290, AT5G26220
- Oryza sativa japonica (Japanese rice): 4329321, 4335982

[Cross-references]
- GO: 0003839

[References]
- Paulose B et al. A gamma-glutamyl cyclotransferase protects Arabidopsis plants from heavy metal toxicity by recycling glutamate to maintain glutathione homeostasis. Plant Cell 25:4580-95 (2013) doi:10.1105/tpc.113.111815
